A biochemical reaction

Equation
Dehydrocyclopeptine + 2-Oxoglutarate + Oxygen <=> (-)-Cyclopenine + Succinate + CO2

Compounds
Oxygen (C00007, O2)
CO2 (C00011, CO2)
2-Oxoglutarate (C00026, C5H6O5)
Succinate (C00042, C4H6O4)
Dehydrocyclopeptine (C22622, C17H14N2O2)
(-)-Cyclopenine (C22623)

This reaction is dehydrocyclopeptine,2-oxoglutarate:oxygen oxidoreductase ((-)-cyclopenine-forming).
KEGG reaction R13111

Enzymes
(-)-cyclopenine synthase (EC 1.14.11.81)

Cross-references
RHEA: 74486
